Curated chemical-gene interactions, Comparative Toxicogenomics Database
Organism: Squalus acanthias

Interactions in context:
- CFTR protein results in increased secretion of the compound (PMID 16432888)
- [Colforsin co-treated with 1-Methyl-3-isobutylxanthine] promotes the reaction [CFTR protein results in increased transport of the compound] (PMID 16236827)
- Mercuric Chloride inhibits the reaction [[Colforsin co-treated with 1-Methyl-3-isobutylxanthine] promotes the reaction [CFTR protein results in increased transport of the compound]] (PMID 16236827)
- Cytochalasin D inhibits the reaction [NPPA protein results in increased secretion of the compound] (PMID 12444471)
- Cytochalasin D promotes the reaction [Procaine inhibits the reaction [NPPA protein results in increased secretion of the compound]] (PMID 12444471)
- ML 7 inhibits the reaction [NPPA protein results in increased secretion of the compound] (PMID 12444471)
- ML 7 promotes the reaction [Procaine inhibits the reaction [NPPA protein results in increased secretion of the compound]] (PMID 12444471)
- NPPA protein results in increased secretion of the compound (PMID 12444471)
- Procaine inhibits the reaction [NPPA protein results in increased secretion of the compound] (PMID 12444471)
- VIP protein results in increased secretion of the compound (PMID 12444471)

Compound: Chlorides (MeSH D002712)
